Transcription factor: ETS2 (ETS proto-oncogene 2, transcription factor)
Species: Homo sapiens
Database: CollecTRI
Content: signed transcription factor to target gene interactions collected from curated and text-mined resources

Activated targets (110):
- ABCB1 (ATP binding cassette subfamily B member 1): ExTRI (sign from the factor's usual mode); PMID 22819965
- ACKR3 (atypical chemokine receptor 3): ExTRI (sign from the factor's usual mode); PMID 22355284
- ADIPOQ (adiponectin, C1Q and collagen domain containing): ExTRI (sign from the factor's usual mode); PMID 14507917
- ANGPT2 (angiopoietin 2): TRRUST; PMID 15003510
- ANPEP (alanyl aminopeptidase, membrane): ExTRI, TFactS, TRRUST; PMID 14507917
- APP (amyloid beta precursor protein): ExTRI, GEREDB, TRRUST (sign from the factor's usual mode); PMID 12890557, 20036849
- BCL2L1 (BCL2 like 1): ExTRI, NTNU curated; PMID 10082528, 19179380, 19411629
- BGLAP (bone gamma-carboxyglutamate protein): SIGNOR; PMID 11175361
- BIRC3 (baculoviral IAP repeat containing 3): ExTRI (sign from the factor's usual mode); PMID 19411629
- C1QTNF5 (C1q and TNF related 5): ExTRI (sign from the factor's usual mode); PMID 22740135
- CCND1 (cyclin D1): ExTRI, GEREDB; PMID 7559524
- CD163 (CD163 molecule): TRRUST (sign from the factor's usual mode); PMID 10725797
- CD34 (CD34 molecule): ExTRI (sign from the factor's usual mode); PMID 7523384
- CD4 (CD4 molecule): ExTRI, GEREDB, TFactS; PMID 11266125, 8356078
- CD79A (CD79a molecule): ExTRI (sign from the factor's usual mode); PMID 1409581
- CDK1 (cyclin dependent kinase 1): DoRothEA-A, TRRUST (sign from the factor's usual mode); PMID 12760745, 7867724
- CDKN1A (cyclin dependent kinase inhibitor 1A): ExTRI, NTNU curated, TRRUST; PMID 10982390, 11114728
- CDKN2A (cyclin dependent kinase inhibitor 2A): DoRothEA-A, ExTRI, HTRI, NTNU curated, TRRUST; PMID 11234019, 17370299, 19340300
- CGA (glycoprotein hormones, alpha polypeptide): ExTRI, NTNU curated, TRRUST; PMID 15637148, 22446105
- CGB8 (chorionic gonadotropin subunit beta 8): ExTRI (sign from the factor's usual mode); PMID 10940479, 12511603
- CHRNE (cholinergic receptor nicotinic epsilon subunit): ExTRI, GEREDB, TFactS, TRRUST; PMID 9448324, 9677435
- CREBBP (CREB binding lysine acetyltransferase): ExTRI (sign from the factor's usual mode); PMID 12658630, 18319327
- CSF1 (colony stimulating factor 1): GEREDB (sign from the factor's usual mode); PMID 19109434
- CSF1R (colony stimulating factor 1 receptor): ExTRI, NTNU curated; PMID 8552081, 8981363, 9506963
- CSF2 (colony stimulating factor 2): CytReg, ExTRI, GEREDB, TRRUST; PMID 12646185
- CSF3R (colony stimulating factor 3 receptor): TRRUST; PMID 7964503
- CTSB (cathepsin B): ExTRI (sign from the factor's usual mode); PMID 10701774
- CXCL8 (C-X-C motif chemokine ligand 8): CytReg, TRRUST; PMID 12438253
- CYP27A1 (cytochrome P450 family 27 subfamily A member 1): TFactS
- DUSP6 (dual specificity phosphatase 6): ExTRI, NTNU curated (sign from the factor's usual mode); PMID 18321244, 18848526
- EGF (epidermal growth factor): ExTRI (sign from the factor's usual mode); PMID 18059336, 9639404
- EGFR (epidermal growth factor receptor): ExTRI (sign from the factor's usual mode); PMID 20978205
- EGR1 (early growth response 1): TRRUST (sign from the factor's usual mode); PMID 9207063
- ERBB2 (erb-b2 receptor tyrosine kinase 2): GEREDB (sign from the factor's usual mode); PMID 16007139, 19109434
- ERG (ETS transcription factor ERG): TRRUST; PMID 7731694
- ETS1 (ETS proto-oncogene 1, transcription factor): GEREDB (sign from the factor's usual mode); PMID 1501883
- ETS2 (ETS proto-oncogene 2, transcription factor): ExTRI (sign from the factor's usual mode); PMID 12560478, 15314206, 15523888, 15590657, 19179380, 22740135, 7588608
- FGF1 (fibroblast growth factor 1): ExTRI, NTNU curated; PMID 10849427
- FGF2 (fibroblast growth factor 2): ExTRI (sign from the factor's usual mode); PMID 10849427
- FGL2 (fibrinogen like 2): GEREDB; PMID 18801734
- FLI1 (Fli-1 proto-oncogene, ETS transcription factor): ExTRI, NTNU curated, TRRUST; PMID 19829305
- FLT4 (fms related receptor tyrosine kinase 4): ExTRI, NTNU curated (sign from the factor's usual mode); PMID 21807940
- FOXP3 (forkhead box P3): ExTRI, NTNU curated; PMID 20427269
- GATA1 (GATA binding protein 1): ExTRI, NTNU curated; PMID 8510925
- GSK3B (glycogen synthase kinase 3 beta): ExTRI (sign from the factor's usual mode); PMID 21441955
- HAND1 (heart and neural crest derivatives expressed 1): GEREDB (sign from the factor's usual mode); PMID 20569982
- HBEGF (heparin binding EGF like growth factor): ExTRI, NTNU curated; PMID 9111309
- HMGN3 (high mobility group nucleosomal binding domain 3): ExTRI (sign from the factor's usual mode); PMID 22355284
- HMOX1 (heme oxygenase 1): ExTRI, NTNU curated; PMID 15590657, 20348279
- HNRNPC (heterogeneous nuclear ribonucleoprotein C): ExTRI (sign from the factor's usual mode); PMID 24348910
- HPGD (15-hydroxyprostaglandin dehydrogenase): ExTRI, GEREDB; PMID 10650939
- hsa-miR-126-3p: GEREDB; PMID 20671229
- hsa-miR-155-5p: ExTRI (sign from the factor's usual mode); PMID 24362029
- IBSP (integrin binding sialoprotein): SIGNOR; PMID 11175361
- ICAM1 (intercellular adhesion molecule 1): ExTRI, GEREDB, TRRUST; PMID 9572487
- IFNA1 (interferon alpha 1): ExTRI (sign from the factor's usual mode); PMID 15971268
- IFNE (interferon epsilon): ExTRI, NTNU curated (sign from the factor's usual mode); PMID 24348910
- IGF1 (insulin like growth factor 1): ExTRI (sign from the factor's usual mode); PMID 22355284
- IL12B (interleukin 12B): DoRothEA-A, ExTRI, GEREDB, TRRUST; PMID 10657616, 16518544, 8958954, 9234715, 9497375
- IL5 (interleukin 5): CytReg, ExTRI, GEREDB, TRRUST; PMID 10212281, 19487701
- JAK3 (Janus kinase 3): DoRothEA-A, HTRI (sign from the factor's usual mode); PMID 12794134
- JUNB (JunB proto-oncogene, AP-1 transcription factor subunit): ExTRI, NTNU curated; PMID 8943340
- KRT8 (keratin 8): ExTRI, TFactS; PMID 7510396, 8892757
- LCK (LCK proto-oncogene, Src family tyrosine kinase): TRRUST; PMID 7970721
- LGI1 (leucine rich glioma inactivated 1): ExTRI (sign from the factor's usual mode); PMID 22355284
- LMO1 (LIM domain only 1): ExTRI (sign from the factor's usual mode); PMID 22355284
- LMO3 (LIM domain only 3): ExTRI (sign from the factor's usual mode); PMID 22355284
- LPIN1 (lipin 1): ExTRI (sign from the factor's usual mode); PMID 19434369
- MAPK8 (mitogen-activated protein kinase 8): ExTRI (sign from the factor's usual mode); PMID 15590657
- MDM2 (MDM2 proto-oncogene): ExTRI, TRRUST; PMID 12750288
- MGAT5 (alpha-1,6-mannosylglycoprotein 6-beta-N-acetylglucosaminyltransferase): ExTRI, TFactS; PMID 10749681
- MMP1 (matrix metallopeptidase 1): ExTRI, NTNU curated, TRRUST; PMID 21244711
- MMP13 (matrix metallopeptidase 13): GEREDB (sign from the factor's usual mode); PMID 8957070
- MMP2 (matrix metallopeptidase 2): ExTRI, GEREDB, NTNU curated, TRRUST; PMID 19939245, 22108824
- MMP3 (matrix metallopeptidase 3): ExTRI, GEREDB, TRRUST; PMID 10358095, 8957070, 9334186
- MMP9 (matrix metallopeptidase 9): ExTRI, TRRUST; PMID 12438253, 19411629
- MSR1 (macrophage scavenger receptor 1): TRRUST; PMID 8114743
- MYB (MYB proto-oncogene, transcription factor): ExTRI, GEREDB; PMID 15064740, 16909100
- MYC (MYC proto-oncogene, bHLH transcription factor): GEREDB, TRRUST (sign from the factor's usual mode); PMID 22108824, 9500466
- MYCN (MYCN proto-oncogene, bHLH transcription factor): ExTRI, NTNU curated; PMID 9285565
- NAB2 (NGFI-A binding protein 2): ExTRI, NTNU curated; PMID 18096076
- NF1 (neurofibromin 1): ExTRI, NTNU curated; PMID 15988004
- NOS2 (nitric oxide synthase 2): ExTRI, GEREDB; PMID 12896968
- NR2F2 (nuclear receptor subfamily 2 group F member 2): GEREDB (sign from the factor's usual mode); PMID 15541767
- PCYT1A (phosphate cytidylyltransferase 1A, choline): ExTRI, GEREDB, NTNU curated; PMID 19168148
- PDE7A (phosphodiesterase 7A): TRRUST (sign from the factor's usual mode); PMID 12737631
- PIK3R1 (phosphoinositide-3-kinase regulatory subunit 1): ExTRI (sign from the factor's usual mode); PMID 15590657
- PLAAT3 (phospholipase A and acyltransferase 3): ExTRI, NTNU curated; PMID 25024203
- PLAU (plasminogen activator, urokinase): ExTRI, NTNU curated; PMID 9605774
- PLPP1 (phospholipid phosphatase 1): ExTRI (sign from the factor's usual mode); PMID 22355284
- PRKACA (protein kinase cAMP-activated catalytic subunit alpha): ExTRI (sign from the factor's usual mode); PMID 15637148, 17326832, 17975022
- PSEN1 (presenilin 1): ExTRI, GEREDB, NTNU curated, TFactS; PMID 10942770, 12444985, 12750007, 12928043, 18374905, 20036849
- PSPN (persephin): TFactS
- PTHLH (parathyroid hormone like hormone): ExTRI, TFactS; PMID 12628005
- RUNX1 (RUNX family transcription factor 1): TFactS
- SETDB1 (SET domain bifurcated histone lysine methyltransferase 1): ExTRI, GEREDB, NTNU curated; PMID 18319327
- SH2D1A (SH2 domain containing 1A): ExTRI, NTNU curated; PMID 15459902
- SLIT2 (slit guidance ligand 2): ExTRI (sign from the factor's usual mode); PMID 22355284
- SPARC (secreted protein acidic and cysteine rich): SIGNOR; PMID 11175361
- SPP1 (secreted phosphoprotein 1): ExTRI, NTNU curated, SIGNOR; PMID 10854070, 11175361
- SYK (spleen associated tyrosine kinase): ExTRI, NTNU curated; PMID 22354960
- TERT (telomerase reverse transcriptase): ExTRI, NTNU curated, TRRUST; PMID 14611815, 17986575, 18586674, 21763315
- TFEC (transcription factor EC): ExTRI (sign from the factor's usual mode); PMID 9973413
- TIMM17A (translocase of inner mitochondrial membrane 17A): ExTRI (sign from the factor's usual mode); PMID 1741383
- TLR9 (toll like receptor 9): ExTRI, NTNU curated, TRRUST; PMID 15294971
- TNC (tenascin C): ExTRI, GEREDB, NTNU curated, TRRUST; PMID 10618716, 16245312
- TNF (tumor necrosis factor): CytReg, ExTRI; PMID 10913190, 12509451, 22740135
- TNFSF14 (TNF superfamily member 14): CytReg; PMID 12215452
- TP53 (tumor protein p53): ExTRI, NTNU curated, TRRUST; PMID 10510472, 8649821
- VWF (von Willebrand factor): TRRUST (sign from the factor's usual mode); PMID 9444957

Repressed targets (4):
- IL2 (interleukin 2): ExTRI, NTNU curated; PMID 14735145
- PRL (prolactin): ExTRI, NTNU curated; PMID 8114693
- THBS1 (thrombospondin 1): NTNU curated; PMID 23933487
- BRCA1 (BRCA1 DNA repair associated): ExTRI, GOA; PMID 12637547
